Relations of Homo sapiens SLC45A1 in Comparative Toxicogenomics Database, through Pathway Commons
Gene-to-gene relations here were derived automatically, often by joining two papers through a shared chemical. They need not mean that one gene acts on the other.

SLC45A1 has its expression controlled by PPARA [PMID 19710929].
SLC45A1 is affected by 17beta-estradiol [PMID 31614463]; Arsenic [PMID 25304211]; N(alpha)-methyl-L-tryptophan [PMID 31054353]; benzo[a]pyrene [PMID 27901495]; bisphenol A [PMID 31601247]; bisphenol F [PMID 31601247]; cadmium atom [PMID 24376830]; fulvestrant [PMID 31601247]; paracetamol [PMID 29067470]; pirinixic acid [PMID 19710929]; propanal [PMID 26079696]; silicon dioxide [PMID 25895662]; trichostatin A [PMID 28542535]; valproic acid [PMID 17963808, 23179753, 25979313, 29154799].